# ABCB1 (ATP-dependent translocase ABCB1, P08183), Homo sapiens

Lipid metabolism enzyme curated in SwissLipids (SLP:000000385). Curated reactions: 4.

1. H2O + 1,2-diacyl-sn-glycero-3-phosphoethanolamine + ATP => 1,2-diacyl-sn-glycero-3-phosphoethanolamine + phosphate + ADP + H+ (RHEA:36440)
2. ATP + 1,2-diacyl-sn-glycero-3-phosphocholine + H2O => H+ + phosphate + 1,2-diacyl-sn-glycero-3-phosphocholine + ADP (RHEA:38584)
3. H2O + ATP + Glucosyl ceramide (d18:1(4E)) => phosphate + H+ + ADP + Glucosyl ceramide (d18:1(4E)) (RHEA:38944)
4. H2O + ATP + Sphingomyelin (d18:1(4E)) => H+ + Sphingomyelin (d18:1(4E)) + ADP + phosphate (RHEA:38904)